Pathway: trehalose biosynthesis
Organism: Salmonella arizonae (strain ATCC BAA-731 / CDC346-86 / RSK2980)

Class: Glycan biosynthesis

Member: Trehalose-6-phosphate synthase, gene otsA (SARI_01013), UniProt A9MMQ2, EC 2.4.1.15
  D-glucose 6-phosphate + UDP-alpha-D-glucose = alpha,alpha-trehalose 6-phosphate + UDP + H(+) [RHEA:18889]
  Function: Probably involved in the osmoprotection via the biosynthesis of trehalose. Catalyzes the transfer of glucose from UDP-alpha-D-glucose (UDP-Glc) to D-glucose 6-phosphate (Glc-6-P) to form trehalose-6-phosphate. Acts with retention of the anomeric configuration of the UDP-sugar donor.
  Evidence for the pathway: by similarity
